Molecular mechanism of pyroptosis
Pyroptosis: mechanisms and diseases. Pian Yu, et al. Signal Transduct Target Ther. 2021;6:128. PMC8005494, Fig. 2

Molecular mechanism of pyroptosis. In the canonical pathway, PAMPs and DAMPs receive intracellular signaling molecule stimulation and assemble with pro-caspase-1 and ASC to form inflammasomes and active caspase-1. Cleaved-caspase-1 cleaves GSDMD and pro-IL-1β/18. N-GSDMD perforates the cell membrane by forming nonselective pores, further causing water influx, lysis, and death. In addition, IL-1β and IL-18 are secreted from the pores formed by N-GSDMD. In the noncanonical pathway, cytosolic LPS activates caspase-4/5 and caspase-11, triggering pyroptosis by cleaving GSDMD. However, oxPAPC competes with LPS to bind caspase-4/1, thus inhibiting pyroptosis. In addition, the cleavage of GSDMD results in efflux of K+, ultimately mediating the assembly of NLRP3 inflammasome, resulting in the cleavage of pro-IL-1β and pro-IL-18. The activated caspase-11 also cleaves Pannexin-1, inducing ATP release and P2X7R-related pyroptotic cell death. In the caspase-3-mediated pathway, active caspase-3 cleaves GSDME to form N-GSDME, inducing pyroptosis. In the caspase-8-mediated pathway, inhibiting TAK1 induces the activation of caspase-8, which cleaves GSDMD, resulting in pyroptosis. In addition, under hypoxia conditions, PD-L1 is transferred to the nucleus and regulates the transcription of GSDMC together with p-Stat3, resulting in the conversion of apoptosis to pyroptosis after TNFα-activated caspase-8. In the granzyme-mediated pathway, CAR T cells rapidly activate caspase-3 in target cells by releasing GzmB, and then GSDME- was activated, causing extensive pyroptosis. In adittion, GzmA and GzmB in cytotoxic lymphocytes enter target cells through perforin and induce pyroptosis. GzmA hydrolyzes GSDMB, and GzmB directly activates GSDME

Text mining of the figure suggests these Homo sapiens genes: GZMB, GZMA, STAT3, GSDMB, GSDMD, GSDMC, GSDME, HMGB1
